fosphenytoin
Homo sapiens, Comparative Toxicogenomics Database, MeSH C043114

Effects on cell and tissue processes:
- fosphenytoin results in decreased regulation of blood pressure, in Cardiovascular System (PMID 19854616)
